cyclopropanated methyl hydroxy methoxy meroacid AMP (1 cyclopropane ring) (cpd15989) in ModelSEED biochemistry

formula C68H125N5O9P, charge -1, mass 1186.0

BiGG mmmeroacidcyc1AMP

Formed in:
- AMP + 2 H+ + cyclopropanated methyl hydroxy methoxy meroacid ACP (1 cyclopropane ring) <=> ACP + cyclopropanated methyl hydroxy methoxy meroacid AMP (1 cyclopropane ring) (rxn10644)
Consumed in:
- 2 H2O + carboxy hexacosanoyl-CoA + cyclopropanated methyl hydroxy methoxy meroacid AMP (1 cyclopropane ring) <=> CoA + CO2 + AMP + 2 H+ + methoxy mycolate (1 cyclopropanated ring) (rxn10657)